Ro 24-4736
Mus musculus, Comparative Toxicogenomics Database, MeSH C071318

Interactions in context:
- Ro 24-4736 binds to and results in decreased activity of PTAFR protein (PMID 9593866)
